fluoranthene
Gallus gallus, Comparative Toxicogenomics Database, MeSH C007738

Fluoranthene results in increased expression of mRNA:
- AHR1A (PMID 29606035)

Interactions in context:
- fluoranthene inhibits the reaction [[6-fluorotestosterone co-treated with Norgestrel] binds to and results in increased activity of AR protein] (PMID 33049310)
- fluoranthene binds to and results in increased activity of ESR1 protein (PMID 33049310)

Effects on cell and tissue processes:
- fluoranthene affects cellular response to DNA damage stimulus, in Thymus Gland, Bursa, Synovial (PMID 28030985)
- fluoranthene results in increased negative regulation of single strand break repair, in Thymus Gland, Bursa, Synovial (PMID 28030985)
